MNXR194332: reaction in the MetaNetX namespace

Reaction: tetradecanoyl-[ACP] + AMP = holo-[ACP] + tetradecanoyl-AMP
Not balanced or not checked.
Compounds:
- tetradecanoyl-[ACP] (MNXM1091258; rheaG:9648)
- AMP (MNXM728294; chebi:456215), C10H12N5O7P, charge -2, SMILES NC1=NC=NC2=C1N=CN2[C@@H]1O[C@H](COP(=O)([O-])[O-])[C@@H](O)[C@H]1O
- holo-[ACP] (MNXM1091285; rheaG:9685)
- tetradecanoyl-AMP (MNXM147323; chebi:83626), C24H39N5O8P, charge -1, SMILES CCCCCCCCCCCCCC(=O)OP(=O)([O-])OC[C@H]1O[C@@H](N2C=NC3=C2N=CN=C3N)[C@H](O)[C@@H]1O

The same reaction in each source database:
- Rhea 64892: tetradecanoyl-AMP + holo-[ACP] = tetradecanoyl-[ACP] + AMP + H(+)
